Chemokine signaling pathway map created based on KEGG pathways
Virus proteins similar to human proteins as possible disturbance on human pathways. Zhao Jin, et al. Syst Synth Biol. 2014 Dec;8(4):283-295. PMC4571721, F5

Chemokine signaling pathway map created based on KEGG pathways. The obtained protein CXCR6 is colored in blue while another hit protein PXN is colored in red. (Color figure online)

Candidate Homo sapiens genes, from OCR of the figure and alias matching: JAK3, SHE, GRB2, FAS, ITK, RHOA, CRK
